A mathematical model
Converted automatically from a diagram. The converter did not recognize some arrows, so a reaction below may stand for an inhibition or another kind of link.

Compartments: Mitochondrion (size 1); Cytoplasm (size 1); default (size 1)

Species
- phospholipids: symbol species_0; in Cytoplasm; initial 0; CHEBI:16247
- aa81e: symbol species_1; in Cytoplasm; initial 0
- TPK1: symbol species_2; in Cytoplasm; initial 0; Ensembl ENSG00000196511
- serine: symbol species_3; in Cytoplasm; initial 0; CHEBI:17822
- TPP [Mitochondrion]: symbol species_4; initial 0; CHEBI:45931
- Pyruvate 
dehydrogenase 
E1: symbol species_5; in default; initial 0; Ensembl ENSG00000131828
- citrate: symbol species_6; in Mitochondrion; initial 0; CHEBI:133748
- Acetyl-CoA: symbol species_7; in Mitochondrion; initial 0; CHEBI:15351
- isocitrate: symbol species_8; in Mitochondrion; initial 0; CHEBI:16087
- Branched chain acylCoAs: symbol species_9; in Mitochondrion; initial 0; CHEBI:61912
- Branched chain 
keto acid 
dehydrogenase E1: symbol species_10; in default; initial 0; UniProt A0A024R0K3
- DNA: symbol species_11; in Cytoplasm; initial 0; CHEBI:16991
- OGDH: symbol species_12; in default; initial 0; Ensembl ENSG00000105953
- THTR2
(SLC19A3): symbol species_13; in Cytoplasm; initial 0; Ensembl ENSG00000135917
- TPP [default]: symbol species_14; initial 0; CHEBI:45931
- Branched chain amino acids: symbol species_15; in Mitochondrion; initial 0; CHEBI:22918
- ff3b4: symbol species_16; in Mitochondrion; initial 0
- TPP [default]: symbol species_17; initial 0; CHEBI:45931
- d0239: symbol species_18; in Mitochondrion; initial 0
- Thiamine monophosphate (TMP): symbol species_19; in Cytoplasm; initial 0; CHEBI:9533. Thiamine enters the cell via diffusion or transphosphorylation to thiamine monophosphate (TMP).
- THTR1 
deficiency: symbol species_20; in Cytoplasm; initial 0. https:omim.org/603941
- Phospholipid
pathway: symbol species_21; in default; initial 0
- Glycerol 3-phosphate: symbol species_22; in Cytoplasm; initial 0; HMDB HMDB0000126
- succinate: symbol species_23; in Mitochondrion; initial 0; CHEBI:30031
- DHAP: symbol species_24; in Cytoplasm; initial 0; CHEBI:16108
- SLC25A19: symbol species_25; in Mitochondrion; initial 0; Ensembl ENSG00000125454
- sphingolipids: symbol species_26; in Cytoplasm; initial 0; CHEBI:26739
- THTR1
(SLC19A2): symbol species_27; in Cytoplasm; initial 0; Ensembl ENSG00000117479
- pyruvate: symbol species_28; in Mitochondrion; initial 0; CHEBI:15361
- Pentose 
phosphate 
pathway: symbol species_29; in Cytoplasm; initial 0
- Glucose 6-phosphate: symbol species_30; in Cytoplasm; initial 0; HMDB HMDB0001401
- Spingolipids 
pathway: symbol species_31; in default; initial 0
- D-Glyceraldehyde 3-phosphate: symbol species_32; in Cytoplasm; initial 0; HMDB HMDB0001112
- TKT: symbol species_33; in default; initial 0; Ensembl ENSG00000163931
- TPP [default]: symbol species_34; initial 0; CHEBI:45931
- TPP [default]: symbol species_35; initial 0; CHEBI:45931
- Oxaloacetate: symbol species_36; in Mitochondrion; initial 0; CHEBI:30744
- Bilateral 
stiatal
necrosis: symbol species_37; in Cytoplasm; initial 0. https:omim.org/606521
- Glucose 1-phosphate: symbol species_38; in Cytoplasm; initial 0; HMDB HMDB0001586
- alpha-ketoglutarate: symbol species_39; in Mitochondrion; initial 0; CHEBI:16810
- plasmalogens: symbol species_40; in Cytoplasm; initial 0. Class of phospholipids
- Wernicke's-like 
encephalopathy
and BRBG: symbol species_41; in Cytoplasm; initial 0. https:omim.org/606152
- thiamine: symbol species_42; in default; initial 0; CHEBI:33283
- Citric acid cycle: symbol species_43; in Mitochondrion; initial 0
- D-Ribose 5-phosphate: symbol species_44; in Cytoplasm; initial 0; HMDB HMDB0001548
- Thiamine pyrophosphate
(TPP): symbol species_45; in Cytoplasm; initial 0; CHEBI:45931
- c81c8: symbol species_46; in Mitochondrion; initial 0
- BCKDK: symbol species_47; in Mitochondrion; initial 0; Ensembl ENSG00000103507

Reactions
1. c375e: TPP [Mitochondrion] => c81c8
2. id2fdb6723: Branched chain amino acids => Branched chain acylCoAs
   catalyst: Branched chain 
keto acid 
dehydrogenase E1
3. cc7e2 (biochemical reaction): D-Glyceraldehyde 3-phosphate => DHAP
4. b44d7 (biochemical reaction): THTR1
(SLC19A2) => Thiamine monophosphate (TMP)
   Phosphorylation
5. c1f12 (catalysis): THTR1
(SLC19A2) => THTR1 
deficiency
6. id5a569a05 (catalysis): sphingolipids => Spingolipids 
pathway
7. id709edec8 (biochemical reaction): Glucose 1-phosphate => Glucose 6-phosphate
8. ida454d139 (biochemical reaction): SLC25A19 => TPP [Mitochondrion]
9. id25974f4b: TPP [Mitochondrion] => ff3b4
10. id34fbce41: thiamine => THTR2
(SLC19A3)
11. f6040 (catalysis): THTR2
(SLC19A3) => Wernicke's-like 
encephalopathy
and BRBG
12. idce33b038: Thiamine pyrophosphate
(TPP) => SLC25A19
13. id7a2faacb (biochemical reaction): Thiamine monophosphate (TMP) => Thiamine pyrophosphate
(TPP)
   catalyst: TPK1
14. ff730 (biochemical reaction): D-Glyceraldehyde 3-phosphate => serine
15. ac455 (catalysis): SLC25A19 => Bilateral 
stiatal
necrosis
16. id57503a2c (biochemical reaction): citrate => isocitrate
17. id8b21e655 (biochemical reaction): alpha-ketoglutarate => succinate
   catalyst: ff3b4
18. id7b20567a: Thiamine pyrophosphate
(TPP) => aa81e
19. id7808eede: thiamine => THTR1
(SLC19A2)
20. id45ac954: BCKDK => Branched chain 
keto acid 
dehydrogenase E1
21. a09ec (biochemical reaction): DHAP => Glycerol 3-phosphate
22. id6b4ff5cd (biochemical reaction): Oxaloacetate => citrate
   modifier: Acetyl-CoA
23. a8c99: TPP [Mitochondrion] => d0239
24. e3646 (biochemical reaction): D-Ribose 5-phosphate => D-Glyceraldehyde 3-phosphate
   catalyst: TKT
25. id8cbb8889 (biochemical reaction): succinate => Oxaloacetate
26. ee013 (biochemical reaction): THTR2
(SLC19A3) => Thiamine monophosphate (TMP)
   Phosphorylation
27. id8fbb7b6c (catalysis): D-Ribose 5-phosphate => DNA
28. ide295fee3: Branched chain acylCoAs => Acetyl-CoA + succinate
29. id7d4b29e2 (catalysis): phospholipids => Phospholipid
pathway
30. f81f3 (biochemical reaction): Glucose 6-phosphate => D-Ribose 5-phosphate
31. idea417549 (biochemical reaction): isocitrate => alpha-ketoglutarate
32. idb641beb2 (biochemical reaction): pyruvate => Acetyl-CoA
   catalyst: Pyruvate 
dehydrogenase 
E1

This is WP4297 (SBML model, repository BiGCAT-UM/imd-pathway-curation).



Thiamine is absorbed in the form of thiamine or thiamine monophosphate and transported through the plasma membrane by thiamine transporter 1 (THTR1) and thiamine transporter 2 (THTR2), which are encoded for by the genes SLC19A2 and SLC19A3, respectively. Upon cell entrance, thiamine undergoes pyrophosphorylation by thiamine pyrophosphokinase (TPK) to thiamine pyrophosphate (TPP). TPP is the active form of thiamine and serves as a cofactor of transketolase in the pentose phosphate pathway in the cytosol. TPP also functions as a cofactor for pyruvate, ketoglutarate and branched chain alpha-keto acid dehydrogenases in the mitochondrion after entrance via TPP transporter encoded by SLC25A19. This pathway was inspired by Chapter 15 (Thiamine Disorders) of the book of Blau (ISBN 3642403360 (978-3642403361)).
[LABEL:d60df] Don't know how to process href: https:omim.org/603941 [LABEL:c3515] Don't know how to process href: https:omim.org/606152 [LABEL:ed5e8] Don't know how to process href: https:omim.org/606521 [CONVERSION:id57503a2c] Curved connections are not supported. [CONVERSION:id6b4ff5cd] Curved connections are not supported. [CONVERSION:id8b21e655] Curved connections are not supported. [CONVERSION:id8cbb8889] Curved connections are not supported. [CONVERSION:idea417549] Curved connections are not supported. [MODIFICATION:id45ac954] Invalid interaction type. [BINDING:id6a5d5476] Invalid interaction type as an input to reaction. [CONVERSION:a3c58] Invalid interaction type "CONVERSION" as an output from reaction. [Label:c3515] Label cannot be part of reaction. Tranforming to Unknown [Label:ed5e8] Label cannot be part of reaction. Tranforming to Unknown [Label:d60df] Label cannot be part of reaction. Tranforming to Unknown [State:cd54d] state for SimpleMolecule is not supported. [State:e338f] state for SimpleMolecule is not supported. [State:dfd98] state for SimpleMolecule is not supported. [HeterodimerAssociationReaction:id34fbce41] Reaction should contain at least 2 reactants. GraphId: id34fbce41 [HeterodimerAssociationReaction:idce33b038] Reaction should contain at least 2 reactants. GraphId: idce33b038 [UnknownPositiveInfluenceReaction:ide295fee3] Reaction should contain only one reactant and one product. [HeterodimerAssociationReaction:id7808eede] Reaction should contain at least 2 reactants. GraphId: id7808eede [UnknownPositiveInfluenceReaction:id2fdb6723] Reaction should contain only one reactant and one product. [BiopaxReference:cf3] Publication type is not supported.